Left side:
- D-5-isopropylhydantoin: CHEBI:233607; formula C6H10N2O2, charge 0; SMILES CC(C)[C@H]1NC(=O)NC1=O
Right side:
- L-5-isopropylhydantoin: CHEBI:233608; formula C6H10N2O2, charge 0; SMILES CC(C)[C@@H]1NC(=O)NC1=O
Reaction SMILES (left to right): CC(C)[C@H]1NC(=O)NC1=O>>CC(C)[C@@H]1NC(=O)NC1=O
Status: approved, chemically balanced.

Enzymes curated in Swiss-Prot (1 proteins, 1 organisms):
- Pseudomonas sp. (strain NS671): hyuE, Hydantoin racemase (Q00924; experimental; PMID:1339422)

Literature: PMID:1339422

These participants make up RHEA:84227: D-5-isopropylhydantoin = L-5-isopropylhydantoin
Gene Ontology function: GO:0036348 hydantoin racemase activity
Specific form of: a D-5-monosubstituted hydantoin = a L-5-monosubstituted hydantoin (RHEA:46624)
